1,2,3-tri-(9Z)-hexadecenoylglycerol + 9-hydroxy-octadecanoate = 2,3-di-(9Z)-hexadecenoyl-sn-glycerol + 9-(9Z-hexadecenoyloxy)-octadecanoate
Rhea reaction RHEA:75027

Left side:
- 1,2,3-tri-(9Z)-hexadecenoylglycerol [1,2,3-tripalmitoleoylglycerol]: CHEBI:75841; formula C51H92O6, charge 0; SMILES CCCCCC/C=C\CCCCCCCC(=O)OCC(COC(=O)CCCCCCC/C=C\CCCCCC)OC(=O)CCCCCCC/C=C\CCCCCC
- 9-hydroxy-octadecanoate [9-hydroxyoctadecanoate]: CHEBI:136286; formula C18H35O3, charge -1; SMILES CCCCCCCCCC(O)CCCCCCCC(=O)[O-]
Right side:
- 2,3-di-(9Z)-hexadecenoyl-sn-glycerol [2,3-dipalmitoleoyl-sn-glycerol]: CHEBI:75853; formula C35H64O5, charge 0; SMILES CCCCCC/C=C\CCCCCCCC(=O)OC[C@@H](CO)OC(=O)CCCCCCC/C=C\CCCCCC
- 9-(9Z-hexadecenoyloxy)-octadecanoate [9-[(9Z)-hexadecenoyloxy]octadecanoate]: CHEBI:136309; formula C34H63O4, charge -1; SMILES CCCCCC/C=C\CCCCCCCC(=O)OC(CCCCCCCCC)CCCCCCCC(=O)[O-]
Reaction SMILES (left to right): CCCCCC/C=C\CCCCCCCC(=O)OCC(COC(=O)CCCCCCC/C=C\CCCCCC)OC(=O)CCCCCCC/C=C\CCCCCC.CCCCCCCCCC(O)CCCCCCCC(=O)[O-]>>CCCCCC/C=C\CCCCCCCC(=O)OC[C@@H](CO)OC(=O)CCCCCCC/C=C\CCCCCC.CCCCCC/C=C\CCCCCCCC(=O)OC(CCCCCCCCC)CCCCCCCC(=O)[O-]
Status: approved, chemically balanced.
Specific form of: 9-hydroxy-octadecanoate + a triacylglycerol = 9-(acyloxy)-octadecanoate + a 2,3-diacyl-sn-glycerol (RHEA:77983)

Enzymes curated in Swiss-Prot (4 proteins, 4 organisms):
- Homo sapiens (Human): PNPLA2, Patatin-like phospholipase domain-containing protein 2 (Q96AD5; experimental; PMID:35676490)
- Mus musculus (Mouse): Pnpla2, Patatin-like phospholipase domain-containing protein 2 (Q8BJ56; experimental; PMID:35676490)
- Bos taurus (Bovine): PNPLA2, Patatin-like phospholipase domain-containing protein 2 (Q2KI18; by similarity)
- Rattus norvegicus (Rat): Pnpla2, Patatin-like phospholipase domain-containing protein 2 (P0C548; by similarity)

Literature: PMID:35676490
